A mathematical model

Component model_parameters
  values: R = 8310 joule per kilomole kelvin, T = 310 kelvin, F = 96500 coulomb per mole, Na_e = 140 millimolar, Ca_e = 1.8 millimolar, K_e = 5.4 millimolar, ATP_i = 6.8 millimolar, Rot = 83.33 ohm cm, rt = 1.4815e-05 cm, Lt = 0.000593 cm, rc = 0.000593 cm, Lc = 0.013 cm, ptcm = 2.10289e+07 per cm2
  Sms = 2 * 3.14159 * rc^2 + 2 * 3.14159 * rc * Lc
  Vc = 3.14159 * rc^2 * Lc
  Vmyo = Vc * 0.68
  VSRup = Vc * 0.055
  VSRrel = Vc * 0.00316
  Vd = Vc * 0.68 * 6e-05
  pt = ptcm * 2 * 3.14159 * rc * Lc
  Smt = 2 * 3.14159 * rt * Lt * pt
  Vt = 3.14159 * rt^2 * Lt * pt
  Cmt = Smt * 1
  Cms = Sms * 1
  Rst = Rot * Lt / 2 / (3.14159 * rt^2 * pt)
Component i_circ
  i_circ = 1000 * (Vm_t / Rst - Vm_s / Rst)
Component membrane_permeabilities
  values: g_Na = 30 milliS per cm2, fNat = 0.64, g_Naps = 0.0053 milliS per cm2, fNapst = 0.526, q_Kr = 0.8 milliS per cm2, fKrt = 0.526, q_Ks = 0.1975 milliS per cm2, fKst = 0.526, g_Kp = 0.006 milliS per cm2, fKpt = 0.526, g_Kto = 0 milliS per cm2, fKtot = 0.526, g_K1 = 0.75 milliS per cm2, fK1t = 0.8, g_KNa = 0.12848 milliS per cm2, fKNat = 0.526, g_KATP = 1 milliS per cm2, fKATPt = 0.526, g_Nab = 0.00075 milliS per cm2, fNabt = 0.526, g_Cab = 0.0021 milliS per cm2, fCabt = 0.526, P_CaL = 0.0048 litre per second cm2, fCaLt = 0.64, P_KL = 4.8e-06 litre per second cm2, P_nsNa = 1.75e-07 litre per second cm2, fnsNat = 0.526, P_nsK = 1.75e-07 litre per second cm2, fnsKt = 0.526, i_NaCa_max = 0.00025 microA per cm2, fNaCat = 0.526, i_NaK_max = 1.5 microA per cm2, fNaKt = 0.526, i_pCa_max = 1.15 microA per cm2, fpCat = 0.2
  g_Na_s = g_Na * (Sms + Smt) * (1 - fNat)
  g_Na_t = g_Na * (Sms + Smt) * fNat
  g_Naps_s = g_Naps * (Sms + Smt) * (1 - fNapst)
  g_Naps_t = g_Naps * (Sms + Smt) * fNapst
  q_Ks_s = q_Ks * (Sms + Smt) * (1 - fKst)
  q_Ks_t = q_Ks * (Sms + Smt) * fKst
  q_Kr_s = q_Kr * (Sms + Smt) * (1 - fKrt)
  q_Kr_t = q_Kr * (Sms + Smt) * fKrt
  g_K1_s = g_K1 * (Sms + Smt) * (1 - fK1t)
  g_K1_t = g_K1 * (Sms + Smt) * fK1t
  g_Kp_s = g_Kp * (Sms + Smt) * (1 - fKpt)
  g_Kp_t = g_Kp * (Sms + Smt) * fKpt
  g_Kto_s = g_Kto * (Sms + Smt) * (1 - fKtot)
  g_Kto_t = g_Kto * (Sms + Smt) * fKtot
  g_KNa_s = g_KNa * (Sms + Smt) * (1 - fKNat)
  g_KNa_t = g_KNa * (Sms + Smt) * fKNat
  g_Nab_s = g_Nab * (Sms + Smt) * (1 - fNabt)
  g_Nab_t = g_Nab * (Sms + Smt) * fNabt
  g_Cab_s = g_Cab * (Sms + Smt) * (1 - fCabt)
  g_Cab_t = g_Cab * (Sms + Smt) * fCabt
  g_KATP_s = g_KATP * (Sms + Smt) * (1 - fKATPt)
  g_KATP_t = g_KATP * (Sms + Smt) * fKATPt
  P_CaL_s = P_CaL * (Sms + Smt) * (1 - fCaLt)
  P_CaL_t = P_CaL * (Sms + Smt) * fCaLt
  P_KL_s = P_KL * (Sms + Smt) * (1 - fCaLt)
  P_KL_t = P_KL * (Sms + Smt) * fCaLt
  P_nsNa_s = P_nsNa * (Sms + Smt) * (1 - fnsNat)
  P_nsNa_t = P_nsNa * (Sms + Smt) * fnsNat
  P_nsK_s = P_nsK * (Sms + Smt) * (1 - fnsKt)
  P_nsK_t = P_nsK * (Sms + Smt) * fnsKt
  i_NaCa_max_s = i_NaCa_max * (Sms + Smt) * (1 - fNaCat)
  i_NaCa_max_t = i_NaCa_max * (Sms + Smt) * fNaCat
  i_NaK_max_s = i_NaK_max * (Sms + Smt) * (1 - fNaKt)
  i_NaK_max_t = i_NaK_max * (Sms + Smt) * fNaKt
  i_pCa_max_s = i_pCa_max * (Sms + Smt) * (1 - fpCat)
  i_pCa_max_t = i_pCa_max * (Sms + Smt) * fpCat
Component i_Stim
  values: stim_start = 0.1 second, stim_end = 100 second, stim_period = 1 second, stim_duration = 0.001 second, stim_amplitude = 45 microA per cm2
  real_stim_amplitude = stim_amplitude * (Sms + Smt)
  i_Stim = {real_stim_amplitude if time >= stim_start and time <= stim_end and time - stim_start - floor((time - stim_start) / stim_period) * stim_period <= stim_duration; otherwise 0}
Component i_Na_s
  values: shift_INa_inact = 0 millivolt, perc_reduced_inact_for_IpNa = 0
  E_Na_s = ln(Na_e / Na_i) * R * T / F
  i_Na_s = g_Na_s * m^3 * h * (Vm_s - ln((Na_e + 0.12 * K_e) / (Na_i + 0.12 * K_i)) * R * T / F)
Component i_Na_s_m_gate
  values: m = 0.00341305
  m_infinity = 1 / (1 + exp((Vm_s + 52.2 - 9) / (-7.4)))
  tau_m = (0.001 / (101.6 * exp(Vm_s * 0.1135) + 0.02268 * exp((-0.0717) * Vm_s)) + 0.0001) / 4.83
  d(m)/dtime = (m_infinity - m) / tau_m
Component i_Na_s_h_gate
  values: h = 0.827
  h_infinity = 1 * (1 - perc_reduced_inact_for_IpNa / 100) / (1 + exp((Vm_s + 85.6 - 9 - shift_INa_inact) / 5.5)) + perc_reduced_inact_for_IpNa / 100
  tau_h = (0.001 / (1.1381e-06 * exp((-0.1017) * (Vm_s - shift_INa_inact)) + 6.537 * exp((Vm_s - shift_INa_inact) * 0.08016)) + 0.0005) / 4.83
  d(h)/dtime = (h_infinity - h) / tau_h
Component i_Na_t
  E_Na_t = ln(Na_t / Na_i) * R * T / F
  i_Na_t = g_Na_t * m^3 * h * (Vm_t - ln((Na_t + 0.12 * K_t) / (Na_i + 0.12 * K_i)) * R * T / F)
Component i_Na_t_m_gate
  values: m = 0.00341295
  m_infinity = 1 / (1 + exp((Vm_t + 52.2 - 9) / (-7.4)))
  tau_m = (0.001 / (101.6 * exp(Vm_t * 0.1135) + 0.02268 * exp((-0.0717) * Vm_t)) + 0.0001) / 4.83
  d(m)/dtime = (m_infinity - m) / tau_m
Component i_Na_t_h_gate
  values: h = 0.827006
  h_infinity = 1 / (1 + exp((Vm_t + 85.6 - 9) / 5.5))
  tau_h = (0.001 / (1.1381e-06 * exp((-0.1017) * Vm_t) + 6.537 * exp(Vm_t * 0.08016)) + 0.0005) / 4.83
  d(h)/dtime = (h_infinity - h) / tau_h
Component i_Naps_s
  i_Naps_s = g_Naps_s / (1 + exp((-54 - Vm_s) / 8)) * (Vm_s - ln((Na_e + 0.12 * K_e) / (Na_i + 0.12 * K_i)) * R * T / F)
Component i_Naps_t
  i_Naps_t = g_Naps_t / (1 + exp((-54 - Vm_t) / 8)) * (Vm_t - ln((Na_t + 0.12 * K_t) / (Na_i + 0.12 * K_i)) * R * T / F)
Component i_CaL_s
  values: omega = 10 per second, a = 2, b = 2, f = 300 per second, g = 2000 per second, f2 = 5 per second, g2 = 7000 per second, Cst = 0.99798, C1 = 7.57225e-05, C2 = 2.15456e-09, C3 = 2.74632e-14, C4 = -5.75691e-17, Co = -1.34969e-17, Ccast = 0.00191551, Cca1 = 5.81354e-07, Cca2 = 6.61551e-11, Cca3 = 3.34266e-15, Cca4 = 4.66404e-19, Ccao = 3.79866e-22
  i_CaL_s = 1 * P_CaL_s * 4 * (Co + Ccao) * y * Vm_s * F^2 / (R * T) * (0.001 * exp(2 * Vm_s * F / (R * T)) - 0.341 * Ca_e) / (exp(2 * Vm_s * F / (R * T)) - 1)
  i_KL_s = 1 * P_KL_s / (1 - (i_CaL_s + i_CaL_t) / (0.458 * (Sms + Smt))) * (Co + Ccao) * y * Vm_s * F^2 / (R * T) * (K_i * exp(Vm_s * F / (R * T)) - K_e) / (exp(Vm_s * F / (R * T)) - 1)
  d(Cst)/dtime = betas * C1 + omega * Ccast - (4 * alfas + gama) * Cst
  d(C1)/dtime = 4 * alfas * Cst + 2 * betas * C2 + omega / b * Cca1 - (betas + 3 * alfas + gama * a) * C1
  d(C2)/dtime = 3 * alfas * C1 + 3 * betas * C3 + omega / b^2 * Cca2 - (2 * betas + 2 * alfas + gama * a^2) * C2
  d(C3)/dtime = 2 * alfas * C2 + 4 * betas * C4 + omega / b^3 * Cca3 - (3 * betas + alfas + gama * a^3) * C3
  d(C4)/dtime = alfas * C3 + g * Co + omega / b^4 * Cca4 - (4 * betas + f + gama * a^4) * C4
  d(Co)/dtime = f * C4 - g * Co
  d(Ccast)/dtime = beta2s * Cca1 + gama * Cst - (4 * alfa2s + omega) * Ccast
  d(Cca1)/dtime = 4 * alfa2s * Ccast + 2 * beta2s * Cca2 + gama * a * C1 - (beta2s + 3 * alfa2s + omega / b) * Cca1
  d(Cca2)/dtime = 3 * alfa2s * Cca1 + 3 * beta2s * Cca3 + gama * a^2 * C2 - (2 * beta2s + 2 * alfa2s + omega / b^2) * Cca2
  d(Cca3)/dtime = 2 * alfa2s * Cca2 + 4 * beta2s * Cca4 + gama * a^3 * C3 - (3 * beta2s + alfa2s + omega / b^3) * Cca3
  d(Cca4)/dtime = alfa2s * Cca3 + g2 * Ccao + gama * a^4 * C4 - (4 * beta2s + f2 + omega / b^4) * Cca4
  d(Ccao)/dtime = f2 * Cca4 - g2 * Ccao
  alfas = 400 * exp((Vm_s + 12) / 10)
  betas = 50 * exp((-(Vm_s + 12)) / 13)
  gama = 187.5 * Ca_ss
  alfa2s = alfas * a
  beta2s = betas / b
Component i_CaL_s_y_gate
  values: y = 0.781349
  y_infinity = 1 / (1 + exp((Vm_s + 35) / 6))
  tau_y = 0.001 / (0.02 + 0.0197 * exp(-((Vm_s + 10) * 0.0337)^2)) + 0.55 / (1 + exp((Vm_s + 40) / 9.5 * 4))
  d(y)/dtime = (y_infinity - y) / tau_y
Component i_CaL_t
  values: omega = 10 per second, a = 2, b = 2, f = 300 per second, g = 2000 per second, f2 = 5 per second, g2 = 7000 per second, TCst = 0.997989, TC1 = 7.57203e-05, TC2 = 2.15442e-09, TC3 = 2.74595e-14, TC4 = -5.73672e-17, TCo = -1.34495e-17, TCcast = 0.00191552, TCca1 = 5.81336e-07, TCca2 = 6.61505e-11, TCca3 = 3.34232e-15, TCca4 = 4.6166e-19, TCcao = 3.75926e-22
  i_CaL_t = 1 * P_CaL_t * 4 * (TCo + TCcao) * y * Vm_t * F^2 / (R * T) * (0.001 * exp(2 * Vm_t * F / (R * T)) - 0.341 * Ca_t) / (exp(2 * Vm_t * F / (R * T)) - 1)
  i_KL_t = 1 * P_KL_t / (1 - (i_CaL_s + i_CaL_t) / (0.458 * (Sms + Smt))) * (TCo + TCcao) * y * Vm_t * F^2 / (R * T) * (K_i * exp(Vm_t * F / (R * T)) - K_t) / (exp(Vm_t * F / (R * T)) - 1)
  d(TCst)/dtime = betat * TC1 + omega * TCcast - (4 * alfat + gama) * TCst
  d(TC1)/dtime = 4 * alfat * TCst + 2 * betat * TC2 + omega / b * TCca1 - (betat + 3 * alfat + gama * a) * TC1
  d(TC2)/dtime = 3 * alfat * TC1 + 3 * betat * TC3 + omega / b^2 * TCca2 - (2 * betat + 2 * alfat + gama * a^2) * TC2
  d(TC3)/dtime = 2 * alfat * TC2 + 4 * betat * TC4 + omega / b^3 * TCca3 - (3 * betat + alfat + gama * a^3) * TC3
  d(TC4)/dtime = alfat * TC3 + g * TCo + omega / b^4 * TCca4 - (4 * betat + f + gama * a^4) * TC4
  d(TCo)/dtime = f * TC4 - g * TCo
  d(TCcast)/dtime = beta2t * TCca1 + gama * TCst - (4 * alfa2t + omega) * TCcast
  d(TCca1)/dtime = 4 * alfa2t * TCcast + 2 * beta2t * TCca2 + gama * a * TC1 - (beta2t + 3 * alfa2t + omega / b) * TCca1
  d(TCca2)/dtime = 3 * alfa2t * TCca1 + 3 * beta2t * TCca3 + gama * a^2 * TC2 - (2 * beta2t + 2 * alfa2t + omega / b^2) * TCca2
  d(TCca3)/dtime = 2 * alfa2t * TCca2 + 4 * beta2t * TCca4 + gama * a^3 * TC3 - (3 * beta2t + alfa2t + omega / b^3) * TCca3
  d(TCca4)/dtime = alfa2t * TCca3 + g2 * TCcao + gama * a^4 * TC4 - (4 * beta2t + f2 + omega / b^4) * TCca4
  d(TCcao)/dtime = f2 * TCca4 - g2 * TCcao
  gama = 187.5 * Ca_ss
  alfat = 400 * exp((Vm_t + 12) / 10)
  betat = 50 * exp((-(Vm_t + 12)) / 13)
  alfa2t = alfat * a
  beta2t = betat / b
Component i_CaL_t_y_gate
  values: y = 0.781348
  y_infinity = 1 / (1 + exp((Vm_t + 35) / 6))
  tau_y = 0.001 / (0.02 + 0.0197 * exp(-((Vm_t + 10) * 0.0337)^2)) + 0.55 / (1 + exp((Vm_t + 40) / 9.5 * 4))
  d(y)/dtime = (y_infinity - y) / tau_y
Component i_Kr_s
  i_Kr_s = q_Kr_s * 0.02614 * sqrt(K_e / 5.4) * xr * xri * (Vm_s - E_Kr_s)
  E_Kr_s = ln(K_e / K_i) * R * T / F
Component i_Kr_s_xr_gate
  values: xr = 0.000204693
  xr_infinity = 1 / (1 + exp((-(Vm_s + 21.5)) / 7.5))
  tau_xr = 0.001 / (0.00138 * (Vm_s + 14.2) / (1 - exp((-0.123) * (Vm_s + 14.2))) + 0.00061 * (Vm_s + 38.9) / (exp(0.145 * (Vm_s + 38.9)) - 1))
  d(xr)/dtime = (xr_infinity - xr) / tau_xr
Component i_Kr_s_xri_gate
  xri = 1 / (1 + exp((Vm_s + 9) / 22.4))
Component i_Kr_t
  i_Kr_t = q_Kr_t * 0.02614 * sqrt(K_t / 5.4) * xr * xri * (Vm_t - E_Kr_t)
  E_Kr_t = ln(K_t / K_i) * R * T / F
Component i_Kr_t_xr_gate
  values: xr = 0.000204693
  xr_infinity = 1 / (1 + exp((-(Vm_t + 21.5)) / 7.5))
  tau_xr = 0.001 / (0.00138 * (Vm_t + 14.2) / (1 - exp((-0.123) * (Vm_t + 14.2))) + 0.00061 * (Vm_t + 38.9) / (exp(0.145 * (Vm_t + 38.9)) - 1))
  d(xr)/dtime = (xr_infinity - xr) / tau_xr
Component i_Kr_t_xri_gate
  xri = 1 / (1 + exp((Vm_t + 9) / 22.4))
Component i_Ks_s
  values: PRNaK = 0.01833
  i_Ks_s = q_Ks_s * (0.2308 + 0.7692 / (1 + exp((-log10(1 * Ca_i) - 4.2) / 0.6))) * xs^2 * (Vm_s - E_Ks_s)
  E_Ks_s = ln((K_e + PRNaK * Na_e) / (K_i + PRNaK * Na_i)) * R * T / F
Component i_Ks_s_xs_gate
  values: xs = 0.00613599
  xs_infinity = 1 / (1 + exp((-(Vm_s - 1.5)) / 16.7))
  tau_xs = 0.001 / (7.19e-05 * (Vm_s + 30) / (1 - exp((-0.148) * (Vm_s + 30))) + 0.000131 * (Vm_s + 30) / (exp(0.0687 * (Vm_s + 30)) - 1))
  d(xs)/dtime = (xs_infinity - xs) / tau_xs
Component i_Ks_t
  values: PRNaK = 0.01833
  i_Ks_t = q_Ks_t * (0.2308 + 0.7692 / (1 + exp((-log10(1 * Ca_i) - 4.2) / 0.6))) * xs^2 * (Vm_t - E_Ks_t)
  E_Ks_t = ln((K_t + PRNaK * Na_t) / (K_i + PRNaK * Na_i)) * R * T / F
Component i_Ks_t_xs_gate
  values: xs = 0.00613599
  xs_infinity = 1 / (1 + exp((-(Vm_t - 1.5)) / 16.7))
  tau_xs = 0.001 / (7.19e-05 * (Vm_t + 30) / (1 - exp((-0.148) * (Vm_t + 30))) + 0.000131 * (Vm_t + 30) / (exp(0.0687 * (Vm_t + 30)) - 1))
  d(xs)/dtime = (xs_infinity - xs) / tau_xs
Component i_K1_s
  i_K1_s = g_K1_s * sqrt(K_e / 5.4) * aK1s / (aK1s + bK1s) * (Vm_s - E_K1_s)
  E_K1_s = E_Kr_s
  aK1s = 1020 / (1 + exp(0.2385 * (Vm_s - E_K1_s - 59.215)))
  bK1s = 1000 * (0.49124 * exp(0.08032 * (Vm_s - E_K1_s + 5.476)) + exp(0.06175 * (Vm_s - E_K1_s - 594.31))) / (1 + exp((-0.5143) * (Vm_s - E_K1_s + 4.753)))
Component i_K1_t
  i_K1_t = g_K1_t * sqrt(K_t / 5.4) * aK1t / (aK1t + bK1t) * (Vm_t - E_K1_t)
  E_K1_t = E_Kr_t
  aK1t = 1020 / (1 + exp(0.2385 * (Vm_t - E_K1_t - 59.215)))
  bK1t = 1000 * (0.49124 * exp(0.08032 * (Vm_t - E_K1_t + 5.476)) + exp(0.06175 * (Vm_t - E_K1_t - 594.31))) / (1 + exp((-0.5143) * (Vm_t - E_K1_t + 4.753)))
Component i_Kp_s
  i_Kp_s = g_Kp_s * kps * (Vm_s - E_Kp_s)
  E_Kp_s = E_Kr_s
  kps = 1 / (1 + exp((20 - Vm_s) / 5))
Component i_Kp_t
  i_Kp_t = g_Kp_t * kpt * (Vm_t - E_Kp_t)
  E_Kp_t = E_Kr_t
  kpt = 1 / (1 + exp((20 - Vm_t) / 5))
Component i_Kto_s
  values: fr2 = 1
  i_Kto_s = g_Kto_s / ((1 + exp((Vm_s + 57.53) / (-5.863))) * (1 + exp((Vm_s - 45.8) / 25.87))) * (r2 * fr2 + r3 * (1 - fr2)) * (Vm_s - E_Kto_s)
  E_Kto_s = E_Kr_s
Component i_Kto_s_r2_gate
  values: r2 = 0.96257, tau_r2 = 0.02 second
  r2_infinity = 1.006 / (1 + exp((Vm_s + 36.69 + 10) / 12.43))
  d(r2)/dtime = (r2_infinity - r2) / tau_r2
Component i_Kto_s_r3_gate
  values: r3 = 0.9625, tau_r3 = 0.08 second
  r3_infinity = r2_infinity
  d(r3)/dtime = (r3_infinity - r3) / tau_r3
Component i_Kto_t
  values: fr2 = 1
  i_Kto_t = g_Kto_t / ((1 + exp((Vm_t + 57.53) / (-5.863))) * (1 + exp((Vm_t - 45.8) / 25.87))) * (r2 * fr2 + r3 * (1 - fr2)) * (Vm_t - E_Kto_t)
  E_Kto_t = E_Kr_t
Component i_Kto_t_r2_gate
  values: r2 = 0.96257, tau_r2 = 0.02 second
  r2_infinity = 1.006 / (1 + exp((Vm_t + 36.69 + 10) / 12.43))
  d(r2)/dtime = (r2_infinity - r2) / tau_r2
Component i_Kto_t_r3_gate
  values: r3 = 0.9625, tau_r3 = 0.08 second
  r3_infinity = r2_infinity
  d(r3)/dtime = (r3_infinity - r3) / tau_r3
Component i_KNa_s
  i_KNa_s = g_KNa_s * (0.8 - 0.65 / (1 + exp((Vm_s + 125) / 15))) * 0.85 / (1 + (66 / Na_i)^2.8) * (Vm_s - E_KNa_s)
  E_KNa_s = E_Kr_s
Component i_KNa_t
  i_KNa_t = g_KNa_t * (0.8 - 0.65 / (1 + exp((Vm_t + 125) / 15))) * 0.85 / (1 + (66 / Na_i)^2.8) * (Vm_t - E_KNa_t)
  E_KNa_t = E_Kr_t
Component i_nsNa_s
  i_nsNa_s = 1 * P_nsNa_s * Vm_s * F^2 / (R * T) * (0.75 * Na_i * exp(Vm_s * F / (R * T)) - 0.75 * Na_e) / (exp(Vm_s * F / (R * T)) - 1) / (1 + (0.0025 / Ca_i)^3)
Component i_nsNa_t
  i_nsNa_t = 1 * P_nsNa_t * Vm_t * F^2 / (R * T) * (0.75 * Na_i * exp(Vm_t * F / (R * T)) - 0.75 * Na_t) / (exp(Vm_t * F / (R * T)) - 1) / (1 + (0.0025 / Ca_i)^3)
Component i_nsK_s
  i_nsK_s = 1 * P_nsK_s * Vm_s * F^2 / (R * T) * (0.75 * K_i * exp(Vm_s * F / (R * T)) - 0.75 * K_e) / (exp(Vm_s * F / (R * T)) - 1) / (1 + (0.0025 / Ca_i)^3)
Component i_nsK_t
  i_nsK_t = 1 * P_nsK_t * Vm_t * F^2 / (R * T) * (0.75 * K_i * exp(Vm_t * F / (R * T)) - 0.75 * K_t) / (exp(Vm_t * F / (R * T)) - 1) / (1 + (0.0025 / Ca_i)^3)
Component i_Nab_s
  i_Nab_s = g_Nab_s * (Vm_s - E_Na_s)
Component i_Nab_t
  i_Nab_t = g_Nab_t * (Vm_t - E_Na_t)
Component i_Cab_s
  i_Cab_s = g_Cab_s * (Vm_s - E_Ca_s)
  E_Ca_s = ln(Ca_e / Ca_i) * R * T / (2 * F)
Component i_Cab_t
  i_Cab_t = g_Cab_t * (Vm_t - E_Ca_t)
  E_Ca_t = ln(Ca_t / Ca_i) * R * T / (2 * F)
Component i_NaCa_s
  i_NaCa_s = i_NaCa_max_s * exp((-0.85) * Vm_s * F / (R * T)) * (exp(Vm_s * F / (R * T)) * Na_i^3 * Ca_e - Na_e^3 * Ca_i) / (1 + 0.0001 * exp((-0.85) * Vm_s * F / (R * T)) * (exp(Vm_s * F / (R * T)) * Na_i^3 * Ca_e + Na_e^3 * Ca_i))
Component i_NaCa_t
  i_NaCa_t = i_NaCa_max_t * exp((-0.85) * Vm_t * F / (R * T)) * (exp(Vm_t * F / (R * T)) * Na_i^3 * Ca_t - Na_t^3 * Ca_i) / (1 + 0.0001 * exp((-0.85) * Vm_t * F / (R * T)) * (exp(Vm_t * F / (R * T)) * Na_i^3 * Ca_t + Na_t^3 * Ca_i))
Component i_NaK_s
  i_NaK_s = i_NaK_max_s / (1 + 0.1245 * exp((-0.1) * Vm_s * F / (R * T)) + 0.0365 * 1 / 7 * (exp(Na_e / 67.3) - 1) * exp((-Vm_s) * F / (R * T))) * 1 / (1 + (10 / Na_i)^1.5) * K_e / (K_e + 1.5)
Component i_NaK_t
  i_NaK_t = i_NaK_max_t / (1 + 0.1245 * exp((-0.1) * Vm_t * F / (R * T)) + 0.0365 * 1 / 7 * (exp(Na_t / 67.3) - 1) * exp((-Vm_t) * F / (R * T))) * 1 / (1 + (10 / Na_i)^1.5) * K_t / (K_t + 1.5)
Component i_pCa_s
  i_pCa_s = i_pCa_max_s * Ca_i / (0.0005 + Ca_i)
Component i_pCa_t
  i_pCa_t = i_pCa_max_t * Ca_i / (0.0005 + Ca_i)
Component i_KATP_s
  i_KATP_s = g_KATP_s * 1 / (1 + (ATP_i / 0.114)^2) * (K_e / 4)^0.24 * (Vm_s - E_KATP_s)
  E_KATP_s = E_Kr_s
Component i_KATP_t
  i_KATP_t = g_KATP_t * 1 / (1 + (ATP_i / 0.114)^2) * (K_t / 4)^0.24 * (Vm_t - E_KATP_t)
  E_KATP_t = E_Kr_t
Component t_tubular_ion_fluxes
  values: tau_Na = 0.2 second, tau_Ca = 0.24 second, tau_K = 0.2 second
  JteNa = 1 * Vt / tau_Na * (Na_t - Na_e)
  JteCa = 1 * Vt / tau_Ca * (Ca_t - Ca_e)
  JteK = 1 * Vt / tau_K * (K_t - K_e)
Component JCaSRup
  values: uptake_factor = 1
  JCaSRup = uptake_factor * 1 * 1000 * Vmyo * 0.0018 * Ca_i^2 / (Ca_i^2 + 0.0005^2)
Component JCaSRleak
  values: SR_leak_max = 1250 per cm3 second
  JCaSRleak = SR_leak_max * Vmyo * 5.8e-05 * (CaSRup - Ca_i)
Component Jtr
  values: tau_tr = 0.03448 second
  Jtr = 1 * VSRrel / tau_tr * (CaSRup - CaSRrel)
Component JCaSRrel
  values: K_m_rel = 1800 per cm3 second, kam = 576 per second, kbm = 1930 per second, kcp = 18 per second, kcm = 0.8 per second, F1 = 0.805308, F2 = 0.000266392, F3 = 4.94555e-10, F4 = 0.194426
  JCaSRrel = K_m_rel * VSRrel * (F2 + F3) * (CaSRrel - Ca_ss)
  d(F1)/dtime = F2 * kam - F1 * kap * Ca_ss^4
  d(F2)/dtime = F1 * kap * Ca_ss^4 + F3 * kbm + F4 * kcm - F2 * (kam + kbp * Ca_ss^3 + kcp)
  d(F3)/dtime = F2 * kbp * Ca_ss^3 - F3 * kbm
  d(F4)/dtime = F2 * kcp - F4 * kcm
  kap = 3 * 1.215e+13
  kbp = 4.05e+09
Component JCad
  values: tau_d = 0.003125 second
  JCad = 1 * (Ca_ss - Ca_i) * Vmyo / tau_d
Component CaSRrel
  values: CaSRrel = 1.03263 millimolar
  d(CaSRrel)/dtime = 1 / (1 + 15 * 0.8 / (0.8 + CaSRrel)^2) * (Jtr - JCaSRrel) / VSRrel
Component CaSRup
  values: CaSRup = 1.02003 millimolar
  d(CaSRup)/dtime = (JCaSRup - JCaSRleak - Jtr) / (1 * VSRup)
Component ion_concentrations
  values: K_t = 5.41403 millimolar, Na_t = 139.932 millimolar, Ca_t = 1.84764 millimolar, K_i = 136.789 millimolar, Na_i = 11.1203 millimolar, Ca_i = 8.8787e-05 millimolar, Ca_ss = 9.5977e-05 millimolar, conc_clamp = 1, BTRH = 0.967007 millimolar, BTRL = 0.0817409 millimolar
  d(Ca_ss)/dtime = 1 / (1 + 0.05 * 0.00238 / (0.00238 + Ca_ss)^2) * ((-(i_CaL_s + i_CaL_t)) / (2 * F * Vd) + 1 * JCaSRrel / Vd - 1 * JCad / Vd)
  d(Ca_i)/dtime = 1 / (1 + 0.05 * 0.00238 / (0.00238 + Ca_i)^2) * (((-2) * (i_NaCa_s + i_NaCa_t) + i_Cab_s + i_Cab_t + i_pCa_s + i_pCa_t) / ((-2) * F * Vmyo) + 1 * (JCad + JCaSRleak - JCaSRup) / Vmyo - dBTRH * 0.14 - dBTRL * 0.07)
  dBTRH = 20000 * Ca_i * (1 - BTRH) - 0.07 * BTRH
  dBTRL = 40000 * Ca_i * (1 - BTRL) - BTRL * 40
  d(BTRH)/dtime = dBTRH
  d(BTRL)/dtime = dBTRL
  d(Na_i)/dtime = (-conc_clamp) * (i_Na_s + i_Na_t + i_Naps_s + i_Naps_t + i_nsNa_s + i_nsNa_t + i_Nab_s + i_Nab_t + 3 * i_NaCa_s + 3 * i_NaCa_t + 3 * i_NaK_s + 3 * i_NaK_t) / (F * Vmyo)
  d(K_i)/dtime = (-conc_clamp) * (i_Ks_s + i_Ks_t + i_Kr_s + i_Kr_t + i_K1_s + i_K1_t + i_Kp_s + i_Kp_t + i_KL_s + i_KL_t + i_KNa_s + i_KNa_t + i_nsK_s + i_nsK_t - 2 * i_NaK_s - 2 * i_NaK_t + i_KATP_s + i_KATP_t + i_Kto_s + i_Kto_t) / (F * Vmyo)
  d(Na_t)/dtime = conc_clamp * ((i_Na_t + i_Naps_t + i_nsNa_t + i_Nab_t + 3 * i_NaCa_t + 3 * i_NaK_t) / F - 1 * JteNa) / Vt
  d(Ca_t)/dtime = conc_clamp * (((-2) * i_NaCa_t + i_CaL_t + i_Cab_t + i_pCa_t) / (2 * F) - 1 * JteCa) / Vt
  d(K_t)/dtime = conc_clamp * ((i_Ks_t + i_Kr_t + i_K1_t + i_Kp_t + i_KNa_t + i_KL_t + i_nsK_t - 2 * i_NaK_t + i_KATP_t + i_Kto_t) / F - 1 * JteK) / Vt
Component Vm_s
  values: Vm_s = -85.2078 millivolt
  d(Vm_s)/dtime = 1000 * (i_Stim + i_circ - i_Na_s - i_Naps_s - i_CaL_s - i_KL_s - i_Ks_s - i_Kr_s - i_K1_s - i_Kp_s - i_KNa_s - i_KATP_s - i_nsNa_s - i_nsK_s - i_Nab_s - i_Cab_s - i_NaCa_s - i_NaK_s - i_pCa_s - i_Kto_s) / Cms
Component Vm_t
  values: Vm_t = -85.208 millivolt
  d(Vm_t)/dtime = 1000 * (-i_circ - i_Na_t - i_Naps_t - i_CaL_t - i_KL_t - i_Ks_t - i_Kr_t - i_K1_t - i_Kp_t - i_KNa_t - i_KATP_t - i_nsNa_t - i_nsK_t - i_Nab_t - i_Cab_t - i_NaCa_t - i_NaK_t - i_pCa_t - i_Kto_t) / Cmt

This is A model of the guinea-pig ventricular cardiac myocyte incorporating a transverse-axial tubular system (CellML model, repository ModellingWebLab/weblab-fc).

Publication: PMID 17888503

This CellML model is known to run in both COR and PCEnv to recreate the published results. The units have been checked and they are consistent. This particular version of the CellML model was translated from the author's original Matlab code.
Please note that this model is relatively stiff. If you run the model using the default COR settings, you will get a message that reads: "Problem with the CVODE integrator: at t=0.00170178, mxstep steps taken before reaching tout." This basically means that you have to increase the maximum number of steps which is, by default, set to 500. Such a value is sufficient for most ODE problems, but not for ODE problems that have very stiff ODEs, such as the current model. Anyway, you will see that the model runs fine if you increase the value to something like 5000. Note that you also need to set the maximum time step to a sensible value, i.e. the duration of the stimulus which is here 1 ms.
Regarding PCEnv, it uses a higher value than COR for the maximum number of steps, which is why the model will run in PCEnv without having to change this particular setting. Otherwise, like in COR there is a need to set the maximum time step to a sensible value. PCEnv uses a default value of 1 s for the Pasek model, which is clearly not small enough as can be seen when running the model for 10 s. If one uses 0.001 s, then everything is fine.
ABSTRACT: A model of the guinea-pig cardiac ventricular myocyte has been developed that includes a representation of the transverse-axial tubular system (TATS), including heterogeneous distribution of ion flux pathways between the surface and tubular membranes. The model reproduces frequency-dependent changes of action potential shape and intracellular ion concentrations and can replicate experimental data showing ion diffusion between the tubular lumen and external solution in guinea-pig myocytes. The model is stable at rest and during activity and returns to rested state after perturbation. Theoretical analysis and model simulations show that, due to tight electrical coupling, tubular and surface membranes behave as a homogeneous whole during voltage and current clamp (maximum difference 0.9 mV at peak tubular INa of -38 nA). However, during action potentials, restricted diffusion and ionic currents in TATS cause depletion of tubular Ca2+ and accumulation of tubular K+ (up to -19.8% and +3.4%, respectively, of bulk extracellular values, at 6 Hz). These changes, in turn, decrease ion fluxes across the TATS membrane and decrease sarcoplasmic reticulum (SR) Ca2+ load. Thus, the TATS plays a potentially important role in modulating the function of guinea-pig ventricular myocyte in physiological conditions.
The complete original paper reference is cited below:
A model of the guinea-pig ventricular cardiac myocyte incorporating a transverse-axial tubular system, Michal Pasek, Jiri Simurda, Clive H. Orchard, and Georges Christe, 2008, Progress in Biophysics and Molecular Biology , 96, 258-280. (Full text and PDF versions of the article are available for journal subscribers on the Progress in Biophysics and Molecular Biology website.) PubMed ID: 17888503